Kinase: Mapkapk2 (MAPK activated protein kinase 2)
Species: Rattus norvegicus
Database: PhosphoSitePlus kinase-substrate dataset
Notation: residue and position, then seven residues on each side, with modifiable residues in lower case

Substrates (4):
- Creb1 (cAMP responsive element binding protein 1): S133 EILsRRPsYRkILND in pKID (in vitro, human kinase)
- Pde4a (phosphodiesterase 4A): S147 sFLYRSDsDYDMsPK (in vivo and in vitro, human kinase)
- Pde4d (phosphodiesterase 4D): S67 SFLYRSDsDYDLSPK (in vivo, human kinase)
- Mylk2 (myosin light chain kinase 2): S168 PAFLHsPsCPAIISC (in vitro)
